Organism: Shigella dysenteriae serotype 1 (strain Sd197)

Member: Probable diguanylate cyclase DgcQ, gene dgcQ (SDY_1050), UniProt Q32HJ0, EC 2.7.7.65
  2 GTP = 3',3'-c-di-GMP + 2 diphosphate [RHEA:24898]
  Cofactors: Mg(2+)
  Location: Cell inner membrane; Multi-pass membrane protein
  Evidence for the pathway: by similarity

Pathway: bacterial cellulose biosynthesis (glycan metabolism) in Shigella dysenteriae serotype 1 (strain Sd197).
